Regulon: DVU0309 regulon
Species: Desulfohalobium retbaense DSM 5692
Database: RegPrecise 3
Regulator family: LysR
Regulator locus tag: Dret_0355
Regulog: DVU0309 - Desulfovibrionales
Regulator type: Transcription factor
Size: 2 genes in 2 operons
Method: comparative genomics reconstruction; positions are relative to the first gene's start codon

Regulated operons:
Operon Dret_0354
  Site: CCTATCAGAAATTTTGATAGC at -184 (score 5.3)
  Dret_0354: peptidase M24
Operon Dret_0355
  Site: GCTATCAAAATTTCTGATAGG at -418 (score 5.3)
  Dret_0355: transcriptional regulator, LysR family
